Organism: Homo sapiens

Complexes listed under this subunit:
1. [this subunit] x4 [PDB; PDB:5wch, PDB:7yxx]

Subunit: USP9X